MNXR176344: RXN-12250.c

Reaction: salicortin + H2O = glucose + (2-hydroxyphenyl)methyl 1-hydroxy-6-oxocyclohex-2-ene-1-carboxylate
Mass and charge balanced.

The same reaction in each source database:
- ModelSEED rxn22709 (RXN-12250.c): 2-cyclohexene-1-carboxylic acid, 1-hydroxy-6-oxo-, (2-hydroxyphenyl)methyl ester + Glucose = H2O + beta-D-glucopyranoside, 2-[[[(1-hydroxy-6-oxo-2-cyclohexen-1-yl)carbonyl]oxy]methyl]phenyl
